Terfenadine H1-Antihistamine Action (SMP0060208, PW061157)

Organism: Homo sapiens
Category: Metabolite Pathway / Drug Action

Description
Terfenadine is a second-generation piperidine H1-antihistamine. H1-antihistamines interfere with the agonist action of histamine at the H1 receptor and are administered to attenuate inflammatory process in order to treat conditions such as allergic rhinitis, allergic conjunctivitis, and urticaria. Reducing the activity of the NF-κB immune response transcription factor through the phospholipase C and the phosphatidylinositol (PIP2) signalling pathways also decreases antigen presentation and the expression of pro-inflammatory cytokines, cell adhesion molecules, and chemotactic factors. Furthermore, lowering calcium ion concentration leads to increased mast cell stability which reduces further histamine release. First-generation antihistamines readily cross the blood-brain barrier and cause sedation and other adverse central nervous system (CNS) effects (e.g. nervousness and insomnia). Second-generation antihistamines are more selective for H1-receptors of the peripheral nervous system (PNS) and do not cross the blood-brain barrier. Consequently, these newer drugs elicit fewer adverse drug reactions.

Reactions and transport
1. Transport: Calcium [Endoplasmic Reticulum] => Calcium [Cytoplasm]; transporter: Inositol 1,4,5-trisphosphate receptor type 1 (ITPR1)
2. Histamine H1 receptor (Homo sapiens)_Gαq (Homo sapiens)_Guanosine diphosphate_Gβγ (Homo sapiens) (HRH1, GNAQ, GNB1, GNG2) => Histamine_Histamine H1 receptor (Homo sapiens) (HRH1) + Guanosine triphosphate_Gαq (Homo sapiens) (GNAQ) + Gβγ (GNB1, GNG2); in Cell Membrane
3. Water + phosphatidylinositol 4,5-bisphosphate => 1,2-diacyl-sn-glycerol + Inositol 1,4,5-trisphosphate; catalyst: 1-phosphatidylinositol 4,5-bisphosphate phosphodiesterase beta-1 (PLCB1); in Cell Membrane

Regulation
Terfenadine inhibits (-) [Histamine:Histamine H1 receptor]
[Guanosine triphosphate:Gαq] activates (+) Phospholipase C, beta 1
Histamine activates (+) [Histamine H1 receptor:Gαq:Guanosine diphosphate:Gβγ]
1,2-Diacyl-sn-glycerol activates (+) protein kinase C beta
Inositol 1,4,5-trisphosphate activates (+) Inositol 1,4,5-trisphosphate receptor type 1 (ITPR1)
protein kinase C beta activates (+) Nuclear factor NF-kappa-B p105 subunit (NFKB1)
Calcium activates (+) protein kinase C beta

Linked pathways
Mast Cells Release Histamine via Histamine

Proteins
Gβ (GNB1, P62873); Protein kinase C beta type (PRKCB, P05771); Inositol 1,4,5-trisphosphate receptor type 1 (ITPR1, Q14643); Guanine nucleotide-binding protein G(q) subunit alpha (GNAQ, P50148); 1-phosphatidylinositol 4,5-bisphosphate phosphodiesterase beta-1 (PLCB1, Q9NQ66); Gγ (GNG2, P59768); Nuclear factor NF-kappa-B p105 subunit (NFKB1, P19838); Histamine H1 receptor (HRH1, P35367)

Metabolites
1,2-diacyl-sn-glycerol; Calcium; Guanosine diphosphate; Guanosine triphosphate; Histamine; Inositol 1,4,5-trisphosphate; Terfenadine; Water; phosphatidylinositol 4,5-bisphosphate

References
PMID 22035879, PMID 7913608, PMID 2174351, PMID 11118617, PMID 10760467, PMID 9628581, PMID 27108799, PMID 3095147, PMID 16710414, PMID 10833460, PMID 17974005